Inositol phosphate metabolism in Yarrowia lipolytica
Subsystem of iYali, a genome-scale metabolic model of Yarrowia lipolytica. It holds 30 reactions and 11 genes.

reaction | equation | compartment | EC | gene rule | PMID
y000576: inositolphosphotransferase | 1-phosphatidyl-1D-myo-inositol [Golgi membrane] + mannosylinositol phosphorylceramide A (C24) [Golgi] → diglyceride [Golgi membrane] + inositol phosphomannosylinositol phosphoceramide A (C24) [Golgi] | several | 4.6.1.13 | YALI0E16434g | -
y000577: inositolphosphotransferase | 1-phosphatidyl-1D-myo-inositol [Golgi membrane] + mannosylinositol phosphorylceramide A (C26) [Golgi] → diglyceride [Golgi membrane] + inositol phosphomannosylinositol phosphoceramide A (C26) [Golgi] | several | 4.6.1.13 | YALI0E16434g | -
y000578: inositolphosphotransferase | 1-phosphatidyl-1D-myo-inositol [Golgi membrane] + mannosylinositol phosphorylceramide B' (C24) [Golgi] → diglyceride [Golgi membrane] + inositol phosphomannosylinositol phosphoceramide B' (C24) [Golgi] | several | 4.6.1.13 | YALI0E16434g | -
y000579: inositolphosphotransferase | 1-phosphatidyl-1D-myo-inositol [Golgi membrane] + mannosylinositol phosphorylceramide B' (C26) [Golgi] → diglyceride [Golgi membrane] + inositol phosphomannosylinositol phosphoceramide B' (C26) [Golgi] | several | 4.6.1.13 | YALI0E16434g | -
y000580: inositolphosphotransferase | 1-phosphatidyl-1D-myo-inositol [Golgi membrane] + mannosylinositol phosphorylceramide B (C24) [Golgi] → diglyceride [Golgi membrane] + inositol phosphomannosylinositol phosphoceramide B (C24) [Golgi] | several | 4.6.1.13 | YALI0E16434g | -
y000581: inositolphosphotransferase | 1-phosphatidyl-1D-myo-inositol [Golgi membrane] + mannosylinositol phosphorylceramide B (C26) [Golgi] → diglyceride [Golgi membrane] + inositol phosphomannosylinositol phosphoceramide B (C26) [Golgi] | several | 4.6.1.13 | YALI0E16434g | -
y000582: inositolphosphotransferase | 1-phosphatidyl-1D-myo-inositol [Golgi membrane] + mannosylinositol phosphorylceramide C (C24) [Golgi] → diglyceride [Golgi membrane] + inositol phosphomannosylinositol phosphoceramide C (C24) [Golgi] | several | 4.6.1.13 | YALI0E16434g | -
y000583: inositolphosphotransferase | 1-phosphatidyl-1D-myo-inositol [Golgi membrane] + mannosylinositol phosphorylceramide C (C26) [Golgi] → diglyceride [Golgi membrane] + inositol phosphomannosylinositol phosphoceramide C (C26) [Golgi] | several | 4.6.1.13 | YALI0E16434g | -
y000584: inositolphosphotransferase | 1-phosphatidyl-1D-myo-inositol [Golgi membrane] + mannosylinositol phosphorylceramide D (C24) [Golgi] → diglyceride [Golgi membrane] + inositol phosphomannosylinositol phosphoceramide D (C24) [Golgi] | several | 4.6.1.13 | YALI0E16434g | -
y000585: inositolphosphotransferase | 1-phosphatidyl-1D-myo-inositol [Golgi membrane] + mannosylinositol phosphorylceramide D (C26) [Golgi] → diglyceride [Golgi membrane] + inositol phosphomannosylinositol phosphoceramide D (C26) [Golgi] | several | 4.6.1.13 | YALI0E16434g | -
y000586: IPC synthase | ceramide-2'-(C24) [Golgi] + 1-phosphatidyl-1D-myo-inositol [Golgi membrane] → diglyceride [Golgi membrane] + inositol-P-ceramide B'-(C24) [Golgi] | several | 4.6.1.13 | YALI0E16434g | -
y000587: IPC synthase | ceramide-2'-(C26) [Golgi] + 1-phosphatidyl-1D-myo-inositol [Golgi membrane] → diglyceride [Golgi membrane] + inositol-P-ceramide B'-(C26) [Golgi] | several | 4.6.1.13 | YALI0E16434g | -
y000588: IPC synthase | ceramide-3-(C24) [Golgi] + 1-phosphatidyl-1D-myo-inositol [Golgi membrane] → diglyceride [Golgi membrane] + inositol-P-ceramide C-(C24) [Golgi] | several | 4.6.1.13 | YALI0E16434g | -
y000589: IPC synthase | ceramide-3-(C26) [Golgi] + 1-phosphatidyl-1D-myo-inositol [Golgi membrane] → diglyceride [Golgi membrane] + inositol-P-ceramide C-(C26) [Golgi] | several | 4.6.1.13 | YALI0E16434g | -
y000590: IPC synthase | ceramide-1-(C24) [Golgi] + 1-phosphatidyl-1D-myo-inositol [Golgi membrane] → diglyceride [Golgi membrane] + inositol-P-ceramide A-(C24) [Golgi] | several | 4.6.1.13 | YALI0E16434g | -
y000591: IPC synthase | ceramide-1-(C26) [Golgi] + 1-phosphatidyl-1D-myo-inositol [Golgi membrane] → diglyceride [Golgi membrane] + inositol-P-ceramide A-(C26) [Golgi] | several | 4.6.1.13 | YALI0E16434g | -
y000592: IPC synthase | ceramide-2-(C24) [Golgi] + 1-phosphatidyl-1D-myo-inositol [Golgi membrane] → diglyceride [Golgi membrane] + inositol-P-ceramide B-(C24) [Golgi] | several | 4.6.1.13 | YALI0E16434g | -
y000593: IPC synthase | ceramide-2-(C26) [Golgi] + 1-phosphatidyl-1D-myo-inositol [Golgi membrane] → diglyceride [Golgi membrane] + inositol-P-ceramide B-(C26) [Golgi] | several | 4.6.1.13 | YALI0E16434g | -
y000594: IPC synthase | ceramide-4-(C24) [Golgi] + 1-phosphatidyl-1D-myo-inositol [Golgi membrane] → diglyceride [Golgi membrane] + inositol-P-ceramide D-(C24) [Golgi] | several | 4.6.1.13 | YALI0E16434g | -
y000595: IPC synthase | ceramide-4-(C26) [Golgi] + 1-phosphatidyl-1D-myo-inositol [Golgi membrane] → diglyceride [Golgi membrane] + inositol-P-ceramide D-(C26) [Golgi] | several | 4.6.1.13 | YALI0E16434g | -
y000758: myo-inositol-1-phosphate synthase | D-glucose 6-phosphate → 1D-myo-inositol 1-phosphate | cytoplasm | 5.5.1.4 | YALI0B04312g | -
y000866: phosphatidylinositol 4-kinase | 1-phosphatidyl-1D-myo-inositol + ATP → 1-phosphatidyl-1D-myo-inositol 4-phosphate + H+ + ADP | Golgi membrane | 2.7.1.67 | YALI0E15180g and YALI0B02376g | -
y000867: phosphatidylinositol 4-kinase | 1-phosphatidyl-1D-myo-inositol + ATP → 1-phosphatidyl-1D-myo-inositol 4-phosphate + ADP + H+ | nucleus | 2.7.1.67 | YALI0B02376g | -
y000876: phosphatidylinositol-4-phosphate 5-kinase | 1-phosphatidyl-1D-myo-inositol 4-phosphate + ATP → 1-phosphatidyl-1D-myo-inositol 4,5-bisphosphate + ADP + H+ | nucleus | - | YALI0F23573g | -
y000923: phosphatidylinositol 3-kinase | 1-phosphatidyl-1D-myo-inositol + ATP → 1-phosphatidyl-1D-myo-inositol 3-phosphate + H+ + ADP | vacuolar membrane | 2.7.1.137 | YALI0F09559g or YALI0E33774g | -
y000010: 1-phosphatidylinositol-3-phosphate 5-kinase | 1-phosphatidyl-1D-myo-inositol 3-phosphate + ATP → 1-phosphatidyl-1D-myo-inositol 3,5-bisphosphate + H+ + ADP | vacuolar membrane | 2.7.1.150 | YALI0E29161g | -
y001054: triose-phosphate isomerase | dihydroxyacetone phosphate ⇌ glyceraldehyde 3-phosphate | cytoplasm | 5.3.1.1 | YALI0F05214g | 6759603
y001059: phosphatidylinositol 4-kinase | 1-phosphatidyl-1D-myo-inositol + ATP → 1-phosphatidyl-1D-myo-inositol 4-phosphate + H+ + ADP | vacuolar membrane | 2.7.1.67 | YALI0A02453g | -
y001246: phosphatidylinositol 4-kinase | 1-phosphatidyl-1D-myo-inositol + ATP → 1-phosphatidyl-1D-myo-inositol 4-phosphate + H+ + ADP | cell envelope | 2.7.1.67 | YALI0E28153g or YALI0A02453g | -
y001247: phosphatidylinositol-4-phosphate 5-kinase | 1-phosphatidyl-1D-myo-inositol 4-phosphate + ATP → 1-phosphatidyl-1D-myo-inositol 4,5-bisphosphate + H+ + ADP | cell envelope | - | YALI0F23573g | -

Genes: YALI0E29161g, YALI0E16434g, YALI0B04312g, YALI0E15180g, YALI0B02376g, YALI0F23573g, YALI0F09559g, YALI0E33774g, YALI0F05214g, YALI0A02453g, YALI0E28153g